# O2b-O6a:P1b-*:C7a-C6a
KEGG reaction class RC00319 (atom-type changes at the reaction centre, the different atoms and the matched atoms)

[Substrate-product pairs]
  Formate / Formyl phosphate

[Reactions]
  ATP + Formate <=> ADP + Formyl phosphate (R00518)

[Pathways]
  Glyoxylate and dicarboxylate metabolism (rn00630)
  Metabolic pathways (rn01100)
